Curated chemical-gene interactions, Comparative Toxicogenomics Database
Organism: Rattus norvegicus

The compound results in decreased activity of protein:
- Aldh1a2 (PMID 12547725)

Compound: SB 210661 (MeSH C111788)
